Pathway figure: RELA∙8-Oxoguanine DNA Glycosylase1 Is an Epigenetic Regulatory Complex Coordinating the Hexosamine Biosynthetic Pathway in RSV Infection
Paper: RELA∙8-Oxoguanine DNA Glycosylase1 Is an Epigenetic Regulatory Complex Coordinating the Hexosamine Biosynthetic Pathway in RSV Infection. Xiaofang Xu, et al. Cells. 2022 Jul;11(14):2210. PMC9319012, F11
Candidate Homo sapiens genes, from OCR of the figure and alias matching: RELA, OGG1, GFPT2, UAP1, GFPT1, GNPNAT1, PGM3

Caption: Graphical summary. Schematic of effects of RSV-induced oxidative stress on the formation of a RELAOGG1 complex that binds to nucleosome-free domains in the HBP regulatory regions. OGG1 activity is required for the RELA recruitment and association of the transcriptional elongation-competent form of phosphorylated RNA Pol II. HBP enzymes GFPT1/2, GNPNAT1, PGM3 and UAP1 catalyze the conversion of fructose-6 phosphate into UDP-GlcNAc, required for N-linked glycosylation of integrins and basal lamina proteins.
